# uncharacterized protein
KEGG ortholog K07090

## Functional classification
- KEGG Orthology (KO) > Not Included in Pathway or Brite > Poorly characterized > Function unknown

## Genes in model organisms
- Escherichia coli K-12 MG1655: yfcA
- Bacillus subtilis subsp. subtilis 168: ydhB, yjnA, yrkJ, ytnM, yunE
- Pseudomonas aeruginosa PAO1: PA0278, PA0340, PA0790, PA1824, PA2847, PA3457, PA3775, PA5024
- Synechocystis sp. PCC 6803: sll1052, slr1262

## Cross-references
- COG: COG0730
